Pathway figure: An overview of the salicylic acid (SA) signalling pathways
Paper: Salicylic acid: an old hormone up to new tricks. Jon Lucas Boatwright, et al. Mol Plant Pathol. 2013 Aug;14(6):623-634. PMC6638680, F1
Possible Homo sapiens genes, matched automatically to the figure's text: NPR1, HSF4, NPR3

Caption: An overview of the salicylic acid (SA) signalling pathways. Pathogen secretion of the phytotoxin coronatine indirectly promotes MYC2 activation of NAC genes, which inhibit SA accumulation through the down‐regulation of isochorismate synthase 1 (ICS1) expression. Indirect activation of BENZOIC ACID/SALICYLIC ACID CARBOXYL METHYLTRANSFERASE 1 (BSMT1) expression by NAC genes may also result in BSMT1‐mediated conversion of SA into methyl salicylate (MeSA). Pathogens may also indirectly promote abscisic acid (ABA) accumulation to inhibit SA production through ICS1. Pathogen detection elicits SA biosynthesis via PHYTOALEXIN DEFICIENT 4 (PAD4) and ENHANCED DISEASE SUSCEPTIBILITY 1 (EDS1) interactions with ICS1 and EDS5, whereas pathogens may activate other antagonistic phytohormone pathways via effectors. The accumulation of SA results in changes in the cellular redox potential and facilitates thioredoxin (TRX)‐mediated NON‐EXPRESSOR OF PATHOGENESIS‐RELATED GENES 1 (NPR1) deoligomerization; conversely, NPR1 re‐oligomerization requires S‐nitrosothiol (SNO), a nitric oxide donor. A recent study has indicated that NPR3 and NPR4 act as SA receptors and regulate NPR1 functions. NPR1 and TGAs directly regulate PATHOGENESIS‐RELATED 1 (PR1) expression, which results in PR1 protein production and secretion into the apoplast, where it exerts its antimicrobial activity on the proliferating pathogens. NPR1 also positively regulates TBF1 expression and, in turn, TBF1 promotes SA‐dependent BiP2 expression. The resulting BiP2 protein binds to Unfolded Protein Response (UPR) regulatory proteins, such as IRE1, to prevent activation of the UPR in the absence of biotic stress. IRE1, an endoplasmic reticulum (ER)‐bound, transmembrane protein with kinase/endonuclease activity, orchestrates the coordinated expression of UPR genes following SA or pathogen treatment. Examples of inhibitory effects between jasmonic acid (JA) and SA pathways include the indirect negative regulation of the JA pathway by SA, such as indirect inhibition of CORONATINE‐INSENSITIVE 1 (COI1) by cytosolic NPR1, and JA interaction with COI1, which indirectly inhibits the SA pathway. In addition, JA signalling proteins MITOGEN‐ACTIVATED PROTEIN KINASE 4 (MPK4) and SUPPRESSOR OF SA INSENSITIVITY 2 (SSI2) indirectly regulate SA‐mediated defence. Yellow boxes indicate proteins. Red boxes indicate phytohormones. Solid lines indicate direct causation/interaction. Dotted lines indicate indirect causation/interaction. S–S, disulfide bridges; Ps, Pseudomonas syringae.
